Polyketide sugar unit biosynthesis in Leuconostoc mesenteroides subsp. mesenteroides ATCC 8293
Subsystem of Koduru2022 - Leuconostoc mesenteroides subsp. mesenteroides ATCC 8293 (BioModels MODEL2311240001), a genome-scale metabolic model of Leuconostoc mesenteroides subsp. mesenteroides ATCC 8293. It holds 4 reactions and 4 genes.

- Deoxy thymidine triphosphate + D-Glucose 1-phosphate + H+ <=> dTDPglucose + Diphosphate in the cytoplasm. glucose-1-phosphate thymidylyltransferase (EC 2.7.7.24), encoded by rfbA [LEUM_RS06950].
- dTDPglucose => dTDP-4-dehydro-6-deoxy-D-glucose + H2O in the cytoplasm. dTDPglucose 4,6-dehydratase (EC 4.2.1.46), encoded by rfbB [LEUM_RS06940].
- dTDP-4-dehydro-6-deoxy-D-glucose <=> dTDP-4-dehydro-6-deoxy-L-mannose in the cytoplasm. dTDP-4-dehydrorhamnose 3,5-epimerase (EC 5.1.3.13), encoded by LEUM_RS06945.
- dTDP-4-dehydro-6-deoxy-L-mannose + H+ + NADPH => dTDP-L-rhamnose + NADP+ in the cytoplasm. dTDP-4-dehydrorhamnose reductase (EC 1.1.1.133), encoded by rfbD [LEUM_RS06935].

Genes: rfbD, rfbA, rfbB, LEUM_RS06945